Inhibition to Microsomal Triglyceride Transfer Protein leads to reduced efflux of lipid
Key event relationship 3852, AOP-Wiki
Upstream event: Inhibition to Microsomal Triglyceride Transfer Protein
Downstream event: reduced efflux of lipid

Part of:
- Inhibition to Microsomal Triglyceride Transfer Protein Leads to Steatosis (AOP 653)